Organism: Bos taurus
Type: enzyme
EC: 6.4.1.2
General function: Lipid transport and metabolism
Specific function: Catalyzes the rate-limiting reaction in the biogenesis of long-chain fatty acids. Carries out three functions: biotin carboxyl carrier protein, biotin carboxylase and carboxyltransferase.

Reactions:
Adenosine triphosphate + Hydrogen carbonate + Acetyl-CoA => Hydrogen phosphate + ADP + Malonyl-CoA
Acetyl-CoA => Malonyl-CoA

Pathways:
Fatty Acid Biosynthesis (SMP0087257); Lipid metabolism; LPS and Citrate Signaling and Inflammation (SMP0120946); Malonyl-CoA biosynthesis; Malonyl-CoA from acetyl-CoA: step 1/1; Propanoate Metabolism (SMP0087248); Pyruvate Metabolism (SMP0087231)

Associated metabolites:
Biotin; Malonyl-CoA; Acetyl-CoA; Manganese; ADP; Phosphate

Protein: Acetyl-CoA carboxylase 1 (gene ACACA, UniProt Q9TTS3, BMDBP00204, locus 19q13-q14)